# C8y-C8y:C3b+*-*+O1a:C8x+C8x-C8x+C8x
KEGG reaction class RC01932 (atom-type changes at the reaction centre, the different atoms and the matched atoms)

[Substrate-product pairs]
  Bromoxynil / 2,6-Dibromohydroquinone

[Reactions]
  Bromoxynil + 2 NADPH + 2 H+ + Oxygen <=> 2,6-Dibromohydroquinone + 2 NADP+ + Hydrogen cyanide + H2O (R07779)

[Pathways]
  Fluorobenzoate degradation (rn00364)
  Microbial metabolism in diverse environments (rn01120)

[Orthologs]
  pentachlorophenol monooxygenase [EC:1.14.13.50] (K03391)
